Chorismate biosynthesis in Bacillus cereus (strain ZK / E33L)

Class: Metabolic intermediate biosynthesis

Sub-pathway: chorismate from D-erythrose 4-phosphate and phosphoenolpyruvate
Step 2 of 7: 3-dehydroquinate synthase, gene aroB (BCE33L1399), UniProt Q63DL5, EC 4.2.3.4
  7-phospho-2-dehydro-3-deoxy-D-arabino-heptonate = 3-dehydroquinate + phosphate [RHEA:21968]
  Cofactors: Co(2+), Zn(2+), NAD(+)
  Location: Cytoplasm
  Evidence for the pathway: by sequence model
Step 3 of 7: 3-dehydroquinate dehydratase, gene aroQ (BCE33L3952), UniProt Q634Y5, EC 4.2.1.10
  3-dehydroquinate = 3-dehydroshikimate + H2O [RHEA:21096]
  Function: Catalyzes a trans-dehydration via an enolate intermediate.
  Evidence for the pathway: by sequence model
Step 4 of 7: Shikimate dehydrogenase (NADP(+)), gene aroE (BCE33L4080), UniProt Q634K8, EC 1.1.1.25
  shikimate + NADP(+) = 3-dehydroshikimate + NADPH + H(+) [RHEA:17737]
  Evidence for the pathway: by sequence model
Step 6 of 7: 3-phosphoshikimate 1-carboxyvinyltransferase, gene aroA (BCE33L2673), UniProt Q63A07, EC 2.5.1.19
  3-phosphoshikimate + phosphoenolpyruvate => 5-O-(1-carboxyvinyl)-3-phosphoshikimate + phosphate [RHEA:21256]
  Location: Cytoplasm
  Function: Catalyzes the transfer of the enolpyruvyl moiety of phosphoenolpyruvate (PEP) to the 5-hydroxyl of shikimate-3-phosphate (S3P) to produce enolpyruvyl shikimate-3-phosphate and inorganic phosphate.
  Evidence for the pathway: by sequence model
Step 7 of 7: Chorismate synthase 1, gene aroC1 (BCE33L1398), UniProt Q63DL6, EC 4.2.3.5
  5-O-(1-carboxyvinyl)-3-phosphoshikimate = chorismate + phosphate [RHEA:21020]
  Cofactors: FMNH2
  Evidence for the pathway: by sequence model
Step 7 of 7: Chorismate synthase 2, gene aroC2 (BCE33L2676), UniProt Q63A04, EC 4.2.3.5
  5-O-(1-carboxyvinyl)-3-phosphoshikimate = chorismate + phosphate [RHEA:21020]
  Cofactors: FMNH2
  Evidence for the pathway: by sequence model
